Ingenuity® Pathways Analysis reveals a possible network of genes activated in IEC-6 cells upon induction of the ephrin-B pathway
Ephrin-B reverse signaling induces expression of wound healing associated genes in IEC-6 intestinal epithelial cells. Christian Hafner, et al. World J Gastroenterol. 2005 Aug 7;11(29):4511-4518. PMC4398700, F3

Ingenuity® Pathways Analysis reveals a possible network of genes activated in IEC-6 cells upon induction of the ephrin-B pathway. Three hundred and thirty-one regulated genes with changed -P values lower than 0.003 and higher than 0.997 were selected and entered the Ingenuity®pathway analysis. The displayed network features only genes with functional interactions. Many of those genes are associated with cellular growth, proliferation and control of cell death. Arrows pointing from one gene to another indicate that one causes activation of the other one (includes any direct interaction: e.g. binding, phosphorylation, dephosphorylation, etc.). For ligands/receptors arrows pointing from a ligand to a receptor signify that the ligand binds the receptor and subsequently leads to activation of the receptor. The respective fold-changes are given below the gene symbols. Further abbreviations are: A, Activation/deactivation; B, Binding; E, Expression; M, Biochemical Modification; P, Phosphorylation/dephosphorylation; T, Transcription; 1Duplicate-user input gene that had duplicate identifiers in the dataset file mapping to a single gene in the Ingenuity® Pathways Knowledge Base. + Indicates there are other networks from the analysis that contain this gene. Gene names are: AHR: Aryl hydrocarbon receptor; ATF3: Activating transcription factor 3; CAST: Calpastatin; CDKN1A: Cyclin-dependent kinase inhibitor 1A; CDKN1B: Cyclin-dependent kinase inhibitor 1B; COPEB: Core promoter element binding protein; CTNNB1: Catenin (cadherin-associated protein), beta 1; CUGBP2: UG triplet repeat, RNA-binding protein 2; DUSP1: Dual specificity phosphatase 1; EGFR: Epidermal growth factor receptor; EGR1: Early growth response 1; EGR2: Early growth response 2; F3: Coagulation factor 3; FBN1: Fibrillin-1; FOS: v-fos FBJ murine osteosarcoma viral oncogene homolog; HES1: Hairy and enhancer of split 1 (Drosophila); IL1RL1: Interleukin 1 receptor-like 1; IL6ST: Interleukin 6 signal transducer; JUN: v-jun sarcoma virus 17 oncogene homolog (avian); JUNB: Jun-B oncogene; NR4A1: Nuclear receptor subfamily 4, group A, member 1; PIM1: Proviral integration site 1; PTGS2: Prostaglandin-endoperoxide synthase 2; SERPINE1: Serine (or cysteine) proteinase inhibitor, member 1; SP1: Sp1 transcription factor; STAT3: Signal transducer and activator of transcription 3; TCEB3: Transcription elongation factor B (SIII), polypeptide 3; VEGF: Vascular endothelial growth factor.

Candidate Homo sapiens genes, from OCR of the figure and alias matching: ATF3, FBN1, JUNB, F3, FOS, PTGS2, HES1, SP1, AHR, CAST, PIM1, DUSP1
